One subsystem of Chang2011_MetabolicNetworkReconstruction_ChlamydomonasReinhardtii (BioModels MODEL1106200000), a genome-scale metabolic model of Chlamydomonas reinhardtii: 3 reactions (part 1 of 2).

reaction | equation | compartment | EC | gene rule | PMID
Biomass (autotrophic) | 0.0370622 Acetate [cytosol] + 0.000504182 alpha-Carotene [chloroplast] + 0.273747 L-Alanine [cytosol] + 0.000100836 Antheraxanthin [thylakoid Lumen] + 0.524141 L-Arabinose [cytosol] + 0.150197 L-Arginine [cytosol] + 0.067831 L-Asparagine [cytosol] + 0.067831 L-Aspartate [cytosol] + 0.001185 2'-O-all-cis-5,9,12,15-octadecatetraenoyl-sulfoquinovosyldiacylglycerol (2'-18:4(5,9,12,15)/18:1(11Z)/16:0) [cytosol] + 0.001185 2'-O-all-cis-5,9,12,15-octadecatetraenoyl-sulfoquinovosyldiacylglycerol (2'-18:4(5,9,12,15)/18:1(9Z)/16:0) [cytosol] + 0.00118721 2'-O-all-cis-5,9,12,15-octadecatetraenoyl-sulfoquinovosyldiacylglycerol (2'-18:4(5,9,12,15)/18:2(9Z,12Z)/16:0) [cytosol] + 0.00118944 2'-O-all-cis-5,9,12,15-octadecatetraenoyl-sulfoquinovosyldiacylglycerol (2'-18:4(5,9,12,15)/18:3(9Z,12Z,15Z)/16:0) [cytosol] + 0.00118279 2'-O-all-cis-5,9,12-octadecatrienoyl-sulfoquinovosyldiacylglycerol (2'-18:3(5,9,12)/18:1(11Z)/16:0) [cytosol] + 0.00118279 2'-O-all-cis-5,9,12-octadecatrienoyl-sulfoquinovosyldiacylglycerol (2'-18:3(5,9,12)/18:1(9Z)/16:0) [cytosol] + 0.001185 2'-O-all-cis-5,9,12-octadecatrienoyl-sulfoquinovosyldiacylglycerol (2'-18:3(5,9,12)/18:2(9Z,12Z)/16:0) [cytosol] + 0.00118722 2'-O-all-cis-5,9,12-octadecatrienoyl-sulfoquinovosyldiacylglycerol (2'-18:3(5,9,12)/18:3(9Z,12Z,15Z)/16:0) [cytosol] + 29.9486 ATP [cytosol] + 0.0252635 Butyrate (n-C4:0) [cytosol] + 0.00141171 beta-Carotene [thylakoid Lumen] + 0.0100836 Chlorophyll a [thylakoid Lumen] + 0.0165469 Chlorophyll b [thylakoid Lumen] + 0.104206 CTP [cytosol] + 0.00242254 L-Cysteine [cytosol] + 0.00217969 dATP [cytosol] + 0.00387501 dCTP [cytosol] + 0.0017281 Digalactosyldiacylglycerol (1-(9Z)-octadecenoyl,2-hexadecanoyl, 18:1(9Z)/16:0) [chloroplast] + 0.000299752 Digalactosyldiacylglycerol (1-(9Z)-octadecenoyl,2-(7Z)-hexadecenoyl, 18:1(9Z)/16:1(7Z)) [chloroplast] + 0.000299752 Digalactosyldiacylglycerol (1-(9Z)-octadecenoyl,2-(9Z)-hexadecenoyl, 18:1(9Z)/16:1(9Z)) [chloroplast] + 0.000400552 Digalactosyldiacylglycerol (1-(9Z)-octadecenoyl,2-(7Z,10Z)-hexadecadienoyl, 18:1(9Z)/16:2(7Z,10Z)) [chloroplast] + 0.000200717 Digalactosyldiacylglycerol (1-(9Z)-octadecenoyl,2-(4Z,7Z,10Z)-hexadecatrienoyl, 18:1(9Z)/16:3(4Z,7Z,10Z)) [chloroplast] + 0.000200717 Digalactosyldiacylglycerol (1-(9Z)-octadecenoyl,2-(7Z,10Z,13Z)-hexadecatrienoyl, 18:1(9Z)/16:3(7Z,10Z,13Z)) [chloroplast] + 0.00333054 Digalactosyldiacylglycerol (1-(9Z,12Z)-octadecadienoyl,2-hexadecanoyl, 18:2(9Z,12Z)/16:0) [chloroplast] + 0.00030041 Digalactosyldiacylglycerol (1-(9Z,12Z)-octadecadienoyl,2-(7Z)-hexadecenoyl, 18:2(9Z,12Z)/16:1(7Z)) [chloroplast] + 0.00030041 Digalactosyldiacylglycerol (1-(9Z,12Z)-octadecadienoyl,2-(9Z)-hexadecenoyl, 18:2(9Z,12Z)/16:1(9Z)) [chloroplast] + 0.000535244 Digalactosyldiacylglycerol (1-(9Z,12Z)-octadecadienoyl,2-(7Z,10Z)-hexadecadienoyl, 18:2(9Z,12Z)/16:2(7Z,10Z)) [chloroplast] + 0.000268213 Digalactosyldiacylglycerol (1-(9Z,12Z)-octadecadienoyl,2-(4Z,7Z,10Z)-hexadecatrienoyl, 18:2(9Z,12Z)/16:3(4Z,7Z,10Z)) [chloroplast] + 0.000268213 Digalactosyldiacylglycerol (1-(9Z,12Z)-octadecadienoyl,2-(7Z,10Z,13Z)-hexadecatrienoyl, 18:2(9Z,12Z)/16:3(7Z,10Z,13Z)) [chloroplast] + 0.00240328 Digalactosyldiacylglycerol (1-(9Z,12Z,15Z)-octadecatrienoyl,2-hexadecanoyl, 18:3(9Z,12Z,15Z)/16:0) [chloroplast] + 0.000536431 Digalactosyldiacylglycerol (1-(9Z,12Z,15Z)-octadecatrienoyl,2-(7Z,10Z)-hexadecadienoyl, 18:3(9Z,12Z,15Z)/16:2(7Z,10Z)) [chloroplast] + 0.000739223 Digalactosyldiacylglycerol (1-(9Z,12Z,15Z)-octadecatrienoyl,2-(4Z,7Z,10Z)-hexadecatrienoyl, 18:3(9Z,12Z,15Z)/16:3(4Z,7Z,10Z)) [chloroplast] + 0.000739223 Digalactosyldiacylglycerol (1-(9Z,12Z,15Z)-octadecatrienoyl,2-(7Z,10Z,13Z)-hexadecatrienoyl, 18:3(9Z,12Z,15Z)/16:3(7Z,10Z,13Z)) [chloroplast] + 0.000269407 Digalactosyldiacylglycerol (1-(9Z,12Z,15Z)-octadecatrienoyl,2-(4Z,7Z,10Z,13Z)-hexadecatetraenoyl, 18:3(9Z,12Z,15Z)/16:4(4Z,7Z,10Z,13Z)) [chloroplast] + 0.00387501 dGTP [cytosol] + 7.6956e-05 diacylglyceryl-N,N,N-trimethylhomoserine (16:0/18:1(11Z)) [cytosol] + 7.6956e-05 diacylglyceryl-N,N,N-trimethylhomoserine (16:0/18:1(9Z)) [cytosol] + 0.00111119 diacylglyceryl-N,N,N-trimethylhomoserine (16:0/18:2(9Z,12Z)) [cytosol] + 0.00389987 diacylglyceryl-N,N,N-trimethylhomoserine (16:0/18:3(5Z,9Z,12Z)) [cytosol] + 0.00209495 diacylglyceryl-N,N,N-trimethylhomoserine (16:0/18:4(5Z,9Z,12Z,15Z)) [cytosol] + 7.43346e-05 diacylglyceryl-N,N,N-trimethylhomoserine (18:1(11Z)/18:1(11Z)) [cytosol] + 7.43346e-05 diacylglyceryl-N,N,N-trimethylhomoserine (18:1(11Z)/18:1(9Z)) [cytosol] + 0.000201233 diacylglyceryl-N,N,N-trimethylhomoserine (18:1(11Z)/18:2(9Z,12Z)) [cytosol] + 0.000403535 diacylglyceryl-N,N,N-trimethylhomoserine (18:1(11Z)/18:3(5Z,9Z,12Z)) [cytosol] + 0.000269737 diacylglyceryl-N,N,N-trimethylhomoserine (18:1(11Z)/18:4(5Z,9Z,12Z,15Z)) [cytosol] + 7.43346e-05 diacylglyceryl-N,N,N-trimethylhomoserine (18:1(9Z)/18:1(11Z)) [cytosol] + 7.43346e-05 diacylglyceryl-N,N,N-trimethylhomoserine (18:1(9Z)/18:1(9Z)) [cytosol] + 0.000201233 diacylglyceryl-N,N,N-trimethylhomoserine (18:1(9Z)/18:2(9Z,12Z)) [cytosol] + 0.000403535 diacylglyceryl-N,N,N-trimethylhomoserine (18:1(9Z)/18:3(5Z,9Z,12Z)) [cytosol] + 0.000269737 diacylglyceryl-N,N,N-trimethylhomoserine (18:1(9Z)/18:4(5Z,9Z,12Z,15Z)) [cytosol] + 7.45306e-05 diacylglyceryl-N,N,N-trimethylhomoserine (18:2(9Z,12Z)/18:1(11Z)) [cytosol] + 7.45306e-05 diacylglyceryl-N,N,N-trimethylhomoserine (18:2(9Z,12Z)/18:1(9Z)) [cytosol] + 0.00040353 diacylglyceryl-N,N,N-trimethylhomoserine (18:2(9Z,12Z)/18:2(9Z,12Z)) [cytosol] + 0.00161842 diacylglyceryl-N,N,N-trimethylhomoserine (18:2(9Z,12Z)/18:3(5Z,9Z,12Z)) [cytosol] + 7.5126e-05 diacylglyceryl-N,N,N-trimethylhomoserine (18:2(9Z,12Z)/18:4(5Z,9Z,12Z,15Z)) [cytosol] + 0.000336279 diacylglyceryl-N,N,N-trimethylhomoserine (18:3(9Z,12Z,15Z)/18:1(11Z)) [cytosol] + 0.000336279 diacylglyceryl-N,N,N-trimethylhomoserine (18:3(9Z,12Z,15Z)/18:1(9Z)) [cytosol] + 0.00108183 diacylglyceryl-N,N,N-trimethylhomoserine (18:3(9Z,12Z,15Z)/18:3(5Z,9Z,12Z)) [cytosol] + 0.000406767 diacylglyceryl-N,N,N-trimethylhomoserine (18:3(9Z,12Z,15Z)/18:4(5Z,9Z,12Z,15Z)) [cytosol] + 0.00217969 dTTP [cytosol] + 0.696996 D-Galactose [cytosol] + 0.081155 L-Glutamine [cytosol] + 0.081155 L-Glutamate [cytosol] + 0.102958 Glycine [cytosol] + 0.0120835 Glycerol [cytosol] + 0.104206 GTP [cytosol] + 29.89 H2O [cytosol] + 0.00121127 L-Histidine [cytosol] + 0.0327043 L-Isoleucine [cytosol] + 0.0823663 L-Leucine [cytosol] + 0.000655436 Loroxanthin [thylakoid Lumen] + 0.00126045 Lutein [thylakoid Lumen] + 0.018169 L-Lysine [cytosol] + 0.328363 D-Mannose [cytosol] + 0.00242254 L-Methionine [cytosol] + 0.000200493 Monogalactosyldiacylglycerol (1-(9Z,12Z)-octadecadienoyl,2-hexadecanoyl, 18:2(9Z,12Z)/16:0) [chloroplast] + 0.00020103 Monogalactosyldiacylglycerol (1-(9Z,12Z)-octadecadienoyl,2-(7Z)-hexadecenoyl, 18:2(9Z,12Z)/16:1(7Z)) [chloroplast] + 0.00020103 Monogalactosyldiacylglycerol (1-(9Z,12Z)-octadecadienoyl,2-(9Z)-hexadecenoyl, 18:2(9Z,12Z)/16:1(9Z)) [chloroplast] + 0.000403142 Monogalactosyldiacylglycerol (1-(9Z,12Z)-octadecadienoyl,2-(7Z,10Z)-hexadecadienoyl, 18:2(9Z,12Z)/16:2(7Z,10Z)) [chloroplast] + 0.000404224 Monogalactosyldiacylglycerol (1-(9Z,12Z)-octadecadienoyl,2-(4Z,7Z,10Z)-hexadecatrienoyl, 18:2(9Z,12Z)/16:3(4Z,7Z,10Z)) [chloroplast] + 0.000404224 Monogalactosyldiacylglycerol (1-(9Z,12Z)-octadecadienoyl,2-(7Z,10Z,13Z)-hexadecatrienoyl, 18:2(9Z,12Z)/16:3(7Z,10Z,13Z)) [chloroplast] + 0.00324254 Monogalactosyldiacylglycerol (1-(9Z,12Z)-octadecadienoyl,2-(4Z,7Z,10Z,13Z)-hexadecatetraenoyl, 18:2(9Z,12Z)/16:4(4Z,7Z,10Z,13Z)) [chloroplast] + 0.00020103 Monogalactosyldiacylglycerol (1-(9Z,12Z,15Z)-octadecatrienoyl,2-hexadecanoyl, 18:3(9Z,12Z,15Z)/16:0) [chloroplast] + 0.00040423 Monogalactosyldiacylglycerol (1-(9Z,12Z,15Z)-octadecatrienoyl,2-(7Z,10Z)-hexadecadienoyl, 18:3(9Z,12Z,15Z)/16:2(7Z,10Z)) [chloroplast] + 0.00324254 Monogalactosyldiacylglycerol (1-(9Z,12Z,15Z)-octadecatrienoyl,2-(4Z,7Z,10Z)-hexadecatrienoyl, 18:3(9Z,12Z,15Z)/16:3(4Z,7Z,10Z)) [chloroplast] + 0.00324254 Monogalactosyldiacylglycerol (1-(9Z,12Z,15Z)-octadecatrienoyl,2-(7Z,10Z,13Z)-hexadecatrienoyl, 18:3(9Z,12Z,15Z)/16:3(7Z,10Z,13Z)) [chloroplast] + 0.0284491 Monogalactosyldiacylglycerol (1-(9Z,12Z,15Z)-octadecatrienoyl,2-(4Z,7Z,10Z,13Z)-hexadecatetraenoyl, 18:3(9Z,12Z,15Z)/16:4(4Z,7Z,10Z,13Z)) [chloroplast] + 0.0005546 Neoxanthin [thylakoid Lumen] + 0.00191944 1-Phosphatidyl-D-myo-inositol (1-(11Z)-octadecenoyl,2-hexadecanoyl, 18:1(11Z)/16:0) [cytosol] + 0.000258387 1-Phosphatidyl-D-myo-inositol (1-(9Z)-octadecenoyl,2-hexadecanoyl, 18:1(9Z)/16:0) [cytosol] + 0.00234571 phosphatidylethanolamine (18:0/18:3(5Z,9Z,12Z)) [cytosol] + 0.000653357 phosphatidylethanolamine (18:0/18:4(5Z,9Z,12Z,15Z)) [cytosol] + 0.00310733 phosphatidylethanolamine (18:1(11Z)/18:3(5Z,9Z,12Z)) [cytosol] + 0.000127175 phosphatidylethanolamine (18:1(11Z)/18:4(5Z,9Z,12Z,15Z)) [cytosol] + 9.41615e-05 phosphatidylethanolamine (18:1(9Z)/18:3(5Z,9Z,12Z)) [cytosol] + 3.85379e-06 phosphatidylethanolamine (18:1(9Z)/18:4(5Z,9Z,12Z,15Z)) [cytosol] + 0.000196544 phosphatidylethanolamine (18:2(9Z,12Z)/18:3(5Z,9Z,12Z)) [cytosol] + 0.000611114 Phosphatidylglycerol (1-(11Z)-octadecenoyl,2-hexadecanoyl, 18:1(11Z)/16:0) [chloroplast] + 0.000449362 Phosphatidylglycerol (1-(11Z)-octadecenoyl,2-(3E)-hexadecenoyl, 18:1(11Z)/16:1(3E)) [chloroplast] + 0.000611114 Phosphatidylglycerol (1-(9Z)-octadecenoyl,2-hexadecanoyl, 18:1(9Z)/16:0) [chloroplast] + 0.000449362 Phosphatidylglycerol (1-(9Z)-octadecenoyl,2-(3E)-hexadecenoyl, 18:1(9Z)/16:1(3E)) [chloroplast] + 0.00073531 Phosphatidylglycerol (1-(9Z,12Z)-octadecadienoyl,2-hexadecanoyl, 18:2(9Z,12Z)/16:0) [chloroplast] + 0.00335883 Phosphatidylglycerol (1-(9Z,12Z)-octadecadienoyl,2-(3E)-hexadecenoyl, 18:2(9Z,12Z)/16:1(3E)) [chloroplast] + 0.000737304 Phosphatidylglycerol (1-(9Z,12Z,15Z)-octadecatrienoyl,2-hexadecanoyl, 18:3(9Z,12Z,15Z)/16:0) [chloroplast] + 0.00123218 Phosphatidylglycerol (1-(9Z,12Z,15Z)-octadecatrienoyl,2-(3E)-hexadecenoyl, 18:3(9Z,12Z,15Z)/16:1(3E)) [chloroplast] + 0.0339155 L-Phenylalanine [cytosol] + 0.030046 Propionate (n-C3:0) [cytosol] + 0.0472395 L-Proline [cytosol] + 1.03784e-06 Rhodopsin [eyespot] + 0.0205916 L-Serine [cytosol] + 0.00244536 Sulfoquinovosyldiacylglycerol (dihexadecanoyl, n-C16:0) [chloroplast] + 0.000483215 Sulfoquinovosyldiacylglycerol (1-(11Z)-octadecenoyl,2-hexadecanoyl, 18:1(11Z)/16:0) [chloroplast] + 0.000483215 Sulfoquinovosyldiacylglycerol (1-(9Z)-octadecenoyl,2-hexadecanoyl, 18:1(9Z)/16:0) [chloroplast] + 0.000726603 Sulfoquinovosyldiacylglycerol (1-(9Z,12Z)-octadecadienoyl,2-hexadecanoyl, 18:2(9Z,12Z)/16:0) [chloroplast] + 0.000776961 Sulfoquinovosyldiacylglycerol (1-(9Z,12Z,15Z)-octadecatrienoyl,2-hexadecanoyl, 18:3(9Z,12Z,15Z)/16:0) [chloroplast] + 0.00640793 starch n=300 repeat units (80 repeat units amylose, 220 repeat units amylopectin, corresponds to maize starch) [chloroplast] + 0.00132863 Triacylglycerol (16:0/18:1(11Z)/16:0) [cytosol] + 0.00128536 Triacylglycerol (16:0/18:1(11Z)/18:0) [cytosol] + 0.00128838 Triacylglycerol (16:0/18:1(11Z)/18:1(11Z)) [cytosol] + 0.00128838 Triacylglycerol (16:0/18:1(11Z)/18:1(9Z)) [cytosol] + 0.00129445 Triacylglycerol (16:0/18:1(11Z)/18:3(5Z,9Z,12Z)) [cytosol] + 0.0012975 Triacylglycerol (16:0/18:1(11Z)/18:4(5Z,9Z,12Z,15Z)) [cytosol] + 0.00132863 Triacylglycerol (16:0/18:1(9Z)/16:0) [cytosol] + 0.00128536 Triacylglycerol (16:0/18:1(9Z)/18:0) [cytosol] + 0.00128838 Triacylglycerol (16:0/18:1(9Z)/18:1(11Z)) [cytosol] + 0.00128838 Triacylglycerol (16:0/18:1(9Z)/18:1(9Z)) [cytosol] + 0.00129445 Triacylglycerol (16:0/18:1(9Z)/18:3(5Z,9Z,12Z)) [cytosol] + 0.0012975 Triacylglycerol (16:0/18:1(9Z)/18:4(5Z,9Z,12Z,15Z)) [cytosol] + 0.00128536 Triacylglycerol (18:0/18:1(9Z)/16:0) [cytosol] + 0.00124483 Triacylglycerol (18:0/18:1(9Z)/18:0) [cytosol] + 0.00124766 Triacylglycerol (18:0/18:1(9Z)/18:1(11Z)) [cytosol] + 0.00124766 Triacylglycerol (18:0/18:1(9Z)/18:1(9Z)) [cytosol] + 0.00125335 Triacylglycerol (18:0/18:1(9Z)/18:3(5Z,9Z,12Z)) [cytosol] + 0.00125621 Triacylglycerol (18:0/18:1(9Z)/18:4(5Z,9Z,12Z,15Z)) [cytosol] + 0.00128838 Triacylglycerol (18:1(11Z)/18:1(11Z)/16:0) [cytosol] + 0.00124766 Triacylglycerol (18:1(11Z)/18:1(11Z)/18:0) [cytosol] + 0.00125051 Triacylglycerol (18:1(11Z)/18:1(11Z)/18:1(11Z)) [cytosol] + 0.00125051 Triacylglycerol (18:1(11Z)/18:1(11Z)/18:1(9Z)) [cytosol] + 0.00125622 Triacylglycerol (18:1(11Z)/18:1(11Z)/18:3(5Z,9Z,12Z)) [cytosol] + 0.0012591 Triacylglycerol (18:1(11Z)/18:1(11Z)/18:4(5Z,9Z,12Z,15Z)) [cytosol] + 0.00128838 Triacylglycerol (18:1(11Z)/18:1(9Z)/16:0) [cytosol] + 0.00124766 Triacylglycerol (18:1(11Z)/18:1(9Z)/18:0) [cytosol] + 0.00125051 Triacylglycerol (18:1(11Z)/18:1(9Z)/18:1(11Z)) [cytosol] + 0.00125051 Triacylglycerol (18:1(11Z)/18:1(9Z)/18:1(9Z)) [cytosol] + 0.00125622 Triacylglycerol (18:1(11Z)/18:1(9Z)/18:3(5Z,9Z,12Z)) [cytosol] + 0.0012591 Triacylglycerol (18:1(11Z)/18:1(9Z)/18:4(5Z,9Z,12Z,15Z)) [cytosol] + 0.00128838 Triacylglycerol (18:1(9Z)/18:1(11Z)/16:0) [cytosol] + 0.00124766 Triacylglycerol (18:1(9Z)/18:1(11Z)/18:0) [cytosol] + 0.00125051 Triacylglycerol (18:1(9Z)/18:1(11Z)/18:1(11Z)) [cytosol] + 0.00125051 Triacylglycerol (18:1(9Z)/18:1(11Z)/18:1(9Z)) [cytosol] + 0.00125622 Triacylglycerol (18:1(9Z)/18:1(11Z)/18:3(5Z,9Z,12Z)) [cytosol] + 0.0012591 Triacylglycerol (18:1(9Z)/18:1(11Z)/18:4(5Z,9Z,12Z,15Z)) [cytosol] + 0.00128838 Triacylglycerol (18:1(9Z)/18:1(9Z)/16:0) [cytosol] + 0.00124766 Triacylglycerol (18:1(9Z)/18:1(9Z)/18:0) [cytosol] + 0.00125051 Triacylglycerol (18:1(9Z)/18:1(9Z)/18:1(11Z)) [cytosol] + 0.00125051 Triacylglycerol (18:1(9Z)/18:1(9Z)/18:1(9Z)) [cytosol] + 0.00125622 Triacylglycerol (18:1(9Z)/18:1(9Z)/18:3(5Z,9Z,12Z)) [cytosol] + 0.0012591 Triacylglycerol (18:1(9Z)/18:1(9Z)/18:4(5Z,9Z,12Z,15Z)) [cytosol] + 0.0823663 L-Threonine [cytosol] + 0.00121127 L-Tryptophan [cytosol] + 0.00121127 L-Tyrosine [cytosol] + 0.0586156 UTP [cytosol] + 0.0593522 L-Valine [cytosol] + 0.000352927 Violaxanthin [thylakoid Lumen] + 0.000302509 Zeaxanthin [thylakoid Lumen] → 29.89 ADP [cytosol] + 29.89 H+ [cytosol] + 29.89 Phosphate [cytosol] | several | - | - | -
Biomass (mixotrophic) | 0.0370622 Acetate [cytosol] + 3.95421e-06 alpha-Carotene [chloroplast] + 0.279255 L-Alanine [cytosol] + 7.90842e-07 Antheraxanthin [thylakoid Lumen] + 0.524141 L-Arabinose [cytosol] + 0.0936564 L-Arginine [cytosol] + 0.0695384 L-Asparagine [cytosol] + 0.0695384 L-Aspartate [cytosol] + 0.001185 2'-O-all-cis-5,9,12,15-octadecatetraenoyl-sulfoquinovosyldiacylglycerol (2'-18:4(5,9,12,15)/18:1(11Z)/16:0) [cytosol] + 0.001185 2'-O-all-cis-5,9,12,15-octadecatetraenoyl-sulfoquinovosyldiacylglycerol (2'-18:4(5,9,12,15)/18:1(9Z)/16:0) [cytosol] + 0.00118721 2'-O-all-cis-5,9,12,15-octadecatetraenoyl-sulfoquinovosyldiacylglycerol (2'-18:4(5,9,12,15)/18:2(9Z,12Z)/16:0) [cytosol] + 0.00118944 2'-O-all-cis-5,9,12,15-octadecatetraenoyl-sulfoquinovosyldiacylglycerol (2'-18:4(5,9,12,15)/18:3(9Z,12Z,15Z)/16:0) [cytosol] + 0.00118279 2'-O-all-cis-5,9,12-octadecatrienoyl-sulfoquinovosyldiacylglycerol (2'-18:3(5,9,12)/18:1(11Z)/16:0) [cytosol] + 0.00118279 2'-O-all-cis-5,9,12-octadecatrienoyl-sulfoquinovosyldiacylglycerol (2'-18:3(5,9,12)/18:1(9Z)/16:0) [cytosol] + 0.001185 2'-O-all-cis-5,9,12-octadecatrienoyl-sulfoquinovosyldiacylglycerol (2'-18:3(5,9,12)/18:2(9Z,12Z)/16:0) [cytosol] + 0.00118722 2'-O-all-cis-5,9,12-octadecatrienoyl-sulfoquinovosyldiacylglycerol (2'-18:3(5,9,12)/18:3(9Z,12Z,15Z)/16:0) [cytosol] + 29.9486 ATP [cytosol] + 0.0252635 Butyrate (n-C4:0) [cytosol] + 1.10718e-05 beta-Carotene [thylakoid Lumen] + 0.00784283 Chlorophyll a [thylakoid Lumen] + 0.0143406 Chlorophyll b [thylakoid Lumen] + 0.104206 CTP [cytosol] + 0.0122427 L-Cysteine [cytosol] + 0.00217969 dATP [cytosol] + 0.00387501 dCTP [cytosol] + 0.0017281 Digalactosyldiacylglycerol (1-(9Z)-octadecenoyl,2-hexadecanoyl, 18:1(9Z)/16:0) [chloroplast] + 0.000299752 Digalactosyldiacylglycerol (1-(9Z)-octadecenoyl,2-(7Z)-hexadecenoyl, 18:1(9Z)/16:1(7Z)) [chloroplast] + 0.000299752 Digalactosyldiacylglycerol (1-(9Z)-octadecenoyl,2-(9Z)-hexadecenoyl, 18:1(9Z)/16:1(9Z)) [chloroplast] + 0.000400552 Digalactosyldiacylglycerol (1-(9Z)-octadecenoyl,2-(7Z,10Z)-hexadecadienoyl, 18:1(9Z)/16:2(7Z,10Z)) [chloroplast] + 0.000200717 Digalactosyldiacylglycerol (1-(9Z)-octadecenoyl,2-(4Z,7Z,10Z)-hexadecatrienoyl, 18:1(9Z)/16:3(4Z,7Z,10Z)) [chloroplast] + 0.000200717 Digalactosyldiacylglycerol (1-(9Z)-octadecenoyl,2-(7Z,10Z,13Z)-hexadecatrienoyl, 18:1(9Z)/16:3(7Z,10Z,13Z)) [chloroplast] + 0.00333054 Digalactosyldiacylglycerol (1-(9Z,12Z)-octadecadienoyl,2-hexadecanoyl, 18:2(9Z,12Z)/16:0) [chloroplast] + 0.00030041 Digalactosyldiacylglycerol (1-(9Z,12Z)-octadecadienoyl,2-(7Z)-hexadecenoyl, 18:2(9Z,12Z)/16:1(7Z)) [chloroplast] + 0.00030041 Digalactosyldiacylglycerol (1-(9Z,12Z)-octadecadienoyl,2-(9Z)-hexadecenoyl, 18:2(9Z,12Z)/16:1(9Z)) [chloroplast] + 0.000535244 Digalactosyldiacylglycerol (1-(9Z,12Z)-octadecadienoyl,2-(7Z,10Z)-hexadecadienoyl, 18:2(9Z,12Z)/16:2(7Z,10Z)) [chloroplast] + 0.000268213 Digalactosyldiacylglycerol (1-(9Z,12Z)-octadecadienoyl,2-(4Z,7Z,10Z)-hexadecatrienoyl, 18:2(9Z,12Z)/16:3(4Z,7Z,10Z)) [chloroplast] + 0.000268213 Digalactosyldiacylglycerol (1-(9Z,12Z)-octadecadienoyl,2-(7Z,10Z,13Z)-hexadecatrienoyl, 18:2(9Z,12Z)/16:3(7Z,10Z,13Z)) [chloroplast] + 0.00240328 Digalactosyldiacylglycerol (1-(9Z,12Z,15Z)-octadecatrienoyl,2-hexadecanoyl, 18:3(9Z,12Z,15Z)/16:0) [chloroplast] + 0.000536431 Digalactosyldiacylglycerol (1-(9Z,12Z,15Z)-octadecatrienoyl,2-(7Z,10Z)-hexadecadienoyl, 18:3(9Z,12Z,15Z)/16:2(7Z,10Z)) [chloroplast] + 0.000739223 Digalactosyldiacylglycerol (1-(9Z,12Z,15Z)-octadecatrienoyl,2-(4Z,7Z,10Z)-hexadecatrienoyl, 18:3(9Z,12Z,15Z)/16:3(4Z,7Z,10Z)) [chloroplast] + 0.000739223 Digalactosyldiacylglycerol (1-(9Z,12Z,15Z)-octadecatrienoyl,2-(7Z,10Z,13Z)-hexadecatrienoyl, 18:3(9Z,12Z,15Z)/16:3(7Z,10Z,13Z)) [chloroplast] + 0.000269407 Digalactosyldiacylglycerol (1-(9Z,12Z,15Z)-octadecatrienoyl,2-(4Z,7Z,10Z,13Z)-hexadecatetraenoyl, 18:3(9Z,12Z,15Z)/16:4(4Z,7Z,10Z,13Z)) [chloroplast] + 0.00387501 dGTP [cytosol] + 7.6956e-05 diacylglyceryl-N,N,N-trimethylhomoserine (16:0/18:1(11Z)) [cytosol] + 7.6956e-05 diacylglyceryl-N,N,N-trimethylhomoserine (16:0/18:1(9Z)) [cytosol] + 0.00111119 diacylglyceryl-N,N,N-trimethylhomoserine (16:0/18:2(9Z,12Z)) [cytosol] + 0.00389987 diacylglyceryl-N,N,N-trimethylhomoserine (16:0/18:3(5Z,9Z,12Z)) [cytosol] + 0.00209495 diacylglyceryl-N,N,N-trimethylhomoserine (16:0/18:4(5Z,9Z,12Z,15Z)) [cytosol] + 7.43346e-05 diacylglyceryl-N,N,N-trimethylhomoserine (18:1(11Z)/18:1(11Z)) [cytosol] + 7.43346e-05 diacylglyceryl-N,N,N-trimethylhomoserine (18:1(11Z)/18:1(9Z)) [cytosol] + 0.000201233 diacylglyceryl-N,N,N-trimethylhomoserine (18:1(11Z)/18:2(9Z,12Z)) [cytosol] + 0.000403535 diacylglyceryl-N,N,N-trimethylhomoserine (18:1(11Z)/18:3(5Z,9Z,12Z)) [cytosol] + 0.000269737 diacylglyceryl-N,N,N-trimethylhomoserine (18:1(11Z)/18:4(5Z,9Z,12Z,15Z)) [cytosol] + 7.43346e-05 diacylglyceryl-N,N,N-trimethylhomoserine (18:1(9Z)/18:1(11Z)) [cytosol] + 7.43346e-05 diacylglyceryl-N,N,N-trimethylhomoserine (18:1(9Z)/18:1(9Z)) [cytosol] + 0.000201233 diacylglyceryl-N,N,N-trimethylhomoserine (18:1(9Z)/18:2(9Z,12Z)) [cytosol] + 0.000403535 diacylglyceryl-N,N,N-trimethylhomoserine (18:1(9Z)/18:3(5Z,9Z,12Z)) [cytosol] + 0.000269737 diacylglyceryl-N,N,N-trimethylhomoserine (18:1(9Z)/18:4(5Z,9Z,12Z,15Z)) [cytosol] + 7.45306e-05 diacylglyceryl-N,N,N-trimethylhomoserine (18:2(9Z,12Z)/18:1(11Z)) [cytosol] + 7.45306e-05 diacylglyceryl-N,N,N-trimethylhomoserine (18:2(9Z,12Z)/18:1(9Z)) [cytosol] + 0.00040353 diacylglyceryl-N,N,N-trimethylhomoserine (18:2(9Z,12Z)/18:2(9Z,12Z)) [cytosol] + 0.00161842 diacylglyceryl-N,N,N-trimethylhomoserine (18:2(9Z,12Z)/18:3(5Z,9Z,12Z)) [cytosol] + 7.5126e-05 diacylglyceryl-N,N,N-trimethylhomoserine (18:2(9Z,12Z)/18:4(5Z,9Z,12Z,15Z)) [cytosol] + 0.000336279 diacylglyceryl-N,N,N-trimethylhomoserine (18:3(9Z,12Z,15Z)/18:1(11Z)) [cytosol] + 0.000336279 diacylglyceryl-N,N,N-trimethylhomoserine (18:3(9Z,12Z,15Z)/18:1(9Z)) [cytosol] + 0.00108183 diacylglyceryl-N,N,N-trimethylhomoserine (18:3(9Z,12Z,15Z)/18:3(5Z,9Z,12Z)) [cytosol] + 0.000406767 diacylglyceryl-N,N,N-trimethylhomoserine (18:3(9Z,12Z,15Z)/18:4(5Z,9Z,12Z,15Z)) [cytosol] + 0.00217969 dTTP [cytosol] + 0.696996 D-Galactose [cytosol] + 0.09182 L-Glutamine [cytosol] + 0.09182 L-Glutamate [cytosol] + 0.113857 Glycine [cytosol] + 0.0120835 Glycerol [cytosol] + 0.104206 GTP [cytosol] + 29.89 H2O [cytosol] + 0.0127324 L-Histidine [cytosol] + 0.0379523 L-Isoleucine [cytosol] + 0.0930443 L-Leucine [cytosol] + 5.14047e-06 Loroxanthin [thylakoid Lumen] + 9.88553e-06 Lutein [thylakoid Lumen] + 0.0306067 L-Lysine [cytosol] + 0.328363 D-Mannose [cytosol] + 0.0127324 L-Methionine [cytosol] + 0.000200493 Monogalactosyldiacylglycerol (1-(9Z,12Z)-octadecadienoyl,2-hexadecanoyl, 18:2(9Z,12Z)/16:0) [chloroplast] + 0.00020103 Monogalactosyldiacylglycerol (1-(9Z,12Z)-octadecadienoyl,2-(7Z)-hexadecenoyl, 18:2(9Z,12Z)/16:1(7Z)) [chloroplast] + 0.00020103 Monogalactosyldiacylglycerol (1-(9Z,12Z)-octadecadienoyl,2-(9Z)-hexadecenoyl, 18:2(9Z,12Z)/16:1(9Z)) [chloroplast] + 0.000403142 Monogalactosyldiacylglycerol (1-(9Z,12Z)-octadecadienoyl,2-(7Z,10Z)-hexadecadienoyl, 18:2(9Z,12Z)/16:2(7Z,10Z)) [chloroplast] + 0.000404224 Monogalactosyldiacylglycerol (1-(9Z,12Z)-octadecadienoyl,2-(4Z,7Z,10Z)-hexadecatrienoyl, 18:2(9Z,12Z)/16:3(4Z,7Z,10Z)) [chloroplast] + 0.000404224 Monogalactosyldiacylglycerol (1-(9Z,12Z)-octadecadienoyl,2-(7Z,10Z,13Z)-hexadecatrienoyl, 18:2(9Z,12Z)/16:3(7Z,10Z,13Z)) [chloroplast] + 0.00324254 Monogalactosyldiacylglycerol (1-(9Z,12Z)-octadecadienoyl,2-(4Z,7Z,10Z,13Z)-hexadecatetraenoyl, 18:2(9Z,12Z)/16:4(4Z,7Z,10Z,13Z)) [chloroplast] + 0.00020103 Monogalactosyldiacylglycerol (1-(9Z,12Z,15Z)-octadecatrienoyl,2-hexadecanoyl, 18:3(9Z,12Z,15Z)/16:0) [chloroplast] + 0.00040423 Monogalactosyldiacylglycerol (1-(9Z,12Z,15Z)-octadecatrienoyl,2-(7Z,10Z)-hexadecadienoyl, 18:3(9Z,12Z,15Z)/16:2(7Z,10Z)) [chloroplast] + 0.00324254 Monogalactosyldiacylglycerol (1-(9Z,12Z,15Z)-octadecatrienoyl,2-(4Z,7Z,10Z)-hexadecatrienoyl, 18:3(9Z,12Z,15Z)/16:3(4Z,7Z,10Z)) [chloroplast] + 0.00324254 Monogalactosyldiacylglycerol (1-(9Z,12Z,15Z)-octadecatrienoyl,2-(7Z,10Z,13Z)-hexadecatrienoyl, 18:3(9Z,12Z,15Z)/16:3(7Z,10Z,13Z)) [chloroplast] + 0.0284491 Monogalactosyldiacylglycerol (1-(9Z,12Z,15Z)-octadecatrienoyl,2-(4Z,7Z,10Z,13Z)-hexadecatetraenoyl, 18:3(9Z,12Z,15Z)/16:4(4Z,7Z,10Z,13Z)) [chloroplast] + 4.34963e-06 Neoxanthin [thylakoid Lumen] + 0.00191944 1-Phosphatidyl-D-myo-inositol (1-(11Z)-octadecenoyl,2-hexadecanoyl, 18:1(11Z)/16:0) [cytosol] + 0.000258387 1-Phosphatidyl-D-myo-inositol (1-(9Z)-octadecenoyl,2-hexadecanoyl, 18:1(9Z)/16:0) [cytosol] + 0.00234571 phosphatidylethanolamine (18:0/18:3(5Z,9Z,12Z)) [cytosol] + 0.000653357 phosphatidylethanolamine (18:0/18:4(5Z,9Z,12Z,15Z)) [cytosol] + 0.00310733 phosphatidylethanolamine (18:1(11Z)/18:3(5Z,9Z,12Z)) [cytosol] + 0.000127175 phosphatidylethanolamine (18:1(11Z)/18:4(5Z,9Z,12Z,15Z)) [cytosol] + 9.41615e-05 phosphatidylethanolamine (18:1(9Z)/18:3(5Z,9Z,12Z)) [cytosol] + 3.85379e-06 phosphatidylethanolamine (18:1(9Z)/18:4(5Z,9Z,12Z,15Z)) [cytosol] + 0.000196544 phosphatidylethanolamine (18:2(9Z,12Z)/18:3(5Z,9Z,12Z)) [cytosol] + 0.000611114 Phosphatidylglycerol (1-(11Z)-octadecenoyl,2-hexadecanoyl, 18:1(11Z)/16:0) [chloroplast] + 0.000449362 Phosphatidylglycerol (1-(11Z)-octadecenoyl,2-(3E)-hexadecenoyl, 18:1(11Z)/16:1(3E)) [chloroplast] + 0.000611114 Phosphatidylglycerol (1-(9Z)-octadecenoyl,2-hexadecanoyl, 18:1(9Z)/16:0) [chloroplast] + 0.000449362 Phosphatidylglycerol (1-(9Z)-octadecenoyl,2-(3E)-hexadecenoyl, 18:1(9Z)/16:1(3E)) [chloroplast] + 0.00073531 Phosphatidylglycerol (1-(9Z,12Z)-octadecadienoyl,2-hexadecanoyl, 18:2(9Z,12Z)/16:0) [chloroplast] + 0.00335883 Phosphatidylglycerol (1-(9Z,12Z)-octadecadienoyl,2-(3E)-hexadecenoyl, 18:2(9Z,12Z)/16:1(3E)) [chloroplast] + 0.000737304 Phosphatidylglycerol (1-(9Z,12Z,15Z)-octadecatrienoyl,2-hexadecanoyl, 18:3(9Z,12Z,15Z)/16:0) [chloroplast] + 0.00123218 Phosphatidylglycerol (1-(9Z,12Z,15Z)-octadecatrienoyl,2-(3E)-hexadecenoyl, 18:3(9Z,12Z,15Z)/16:1(3E)) [chloroplast] + 0.0400335 L-Phenylalanine [cytosol] + 0.030046 Propionate (n-C3:0) [cytosol] + 0.0519089 L-Proline [cytosol] + 1.03784e-06 Rhodopsin [eyespot] + 0.0208125 L-Serine [cytosol] + 0.00244536 Sulfoquinovosyldiacylglycerol (dihexadecanoyl, n-C16:0) [chloroplast] + 0.000483215 Sulfoquinovosyldiacylglycerol (1-(11Z)-octadecenoyl,2-hexadecanoyl, 18:1(11Z)/16:0) [chloroplast] + 0.000483215 Sulfoquinovosyldiacylglycerol (1-(9Z)-octadecenoyl,2-hexadecanoyl, 18:1(9Z)/16:0) [chloroplast] + 0.000726603 Sulfoquinovosyldiacylglycerol (1-(9Z,12Z)-octadecadienoyl,2-hexadecanoyl, 18:2(9Z,12Z)/16:0) [chloroplast] + 0.000776961 Sulfoquinovosyldiacylglycerol (1-(9Z,12Z,15Z)-octadecatrienoyl,2-hexadecanoyl, 18:3(9Z,12Z,15Z)/16:0) [chloroplast] + 0.00640793 starch n=300 repeat units (80 repeat units amylose, 220 repeat units amylopectin, corresponds to maize starch) [chloroplast] + 0.00132863 Triacylglycerol (16:0/18:1(11Z)/16:0) [cytosol] + 0.00128536 Triacylglycerol (16:0/18:1(11Z)/18:0) [cytosol] + 0.00128838 Triacylglycerol (16:0/18:1(11Z)/18:1(11Z)) [cytosol] + 0.00128838 Triacylglycerol (16:0/18:1(11Z)/18:1(9Z)) [cytosol] + 0.00129445 Triacylglycerol (16:0/18:1(11Z)/18:3(5Z,9Z,12Z)) [cytosol] + 0.0012975 Triacylglycerol (16:0/18:1(11Z)/18:4(5Z,9Z,12Z,15Z)) [cytosol] + 0.00132863 Triacylglycerol (16:0/18:1(9Z)/16:0) [cytosol] + 0.00128536 Triacylglycerol (16:0/18:1(9Z)/18:0) [cytosol] + 0.00128838 Triacylglycerol (16:0/18:1(9Z)/18:1(11Z)) [cytosol] + 0.00128838 Triacylglycerol (16:0/18:1(9Z)/18:1(9Z)) [cytosol] + 0.00129445 Triacylglycerol (16:0/18:1(9Z)/18:3(5Z,9Z,12Z)) [cytosol] + 0.0012975 Triacylglycerol (16:0/18:1(9Z)/18:4(5Z,9Z,12Z,15Z)) [cytosol] + 0.00128536 Triacylglycerol (18:0/18:1(9Z)/16:0) [cytosol] + 0.00124483 Triacylglycerol (18:0/18:1(9Z)/18:0) [cytosol] + 0.00124766 Triacylglycerol (18:0/18:1(9Z)/18:1(11Z)) [cytosol] + 0.00124766 Triacylglycerol (18:0/18:1(9Z)/18:1(9Z)) [cytosol] + 0.00125335 Triacylglycerol (18:0/18:1(9Z)/18:3(5Z,9Z,12Z)) [cytosol] + 0.00125621 Triacylglycerol (18:0/18:1(9Z)/18:4(5Z,9Z,12Z,15Z)) [cytosol] + 0.00128838 Triacylglycerol (18:1(11Z)/18:1(11Z)/16:0) [cytosol] + 0.00124766 Triacylglycerol (18:1(11Z)/18:1(11Z)/18:0) [cytosol] + 0.00125051 Triacylglycerol (18:1(11Z)/18:1(11Z)/18:1(11Z)) [cytosol] + 0.00125051 Triacylglycerol (18:1(11Z)/18:1(11Z)/18:1(9Z)) [cytosol] + 0.00125622 Triacylglycerol (18:1(11Z)/18:1(11Z)/18:3(5Z,9Z,12Z)) [cytosol] + 0.0012591 Triacylglycerol (18:1(11Z)/18:1(11Z)/18:4(5Z,9Z,12Z,15Z)) [cytosol] + 0.00128838 Triacylglycerol (18:1(11Z)/18:1(9Z)/16:0) [cytosol] + 0.00124766 Triacylglycerol (18:1(11Z)/18:1(9Z)/18:0) [cytosol] + 0.00125051 Triacylglycerol (18:1(11Z)/18:1(9Z)/18:1(11Z)) [cytosol] + 0.00125051 Triacylglycerol (18:1(11Z)/18:1(9Z)/18:1(9Z)) [cytosol] + 0.00125622 Triacylglycerol (18:1(11Z)/18:1(9Z)/18:3(5Z,9Z,12Z)) [cytosol] + 0.0012591 Triacylglycerol (18:1(11Z)/18:1(9Z)/18:4(5Z,9Z,12Z,15Z)) [cytosol] + 0.00128838 Triacylglycerol (18:1(9Z)/18:1(11Z)/16:0) [cytosol] + 0.00124766 Triacylglycerol (18:1(9Z)/18:1(11Z)/18:0) [cytosol] + 0.00125051 Triacylglycerol (18:1(9Z)/18:1(11Z)/18:1(11Z)) [cytosol] + 0.00125051 Triacylglycerol (18:1(9Z)/18:1(11Z)/18:1(9Z)) [cytosol] + 0.00125622 Triacylglycerol (18:1(9Z)/18:1(11Z)/18:3(5Z,9Z,12Z)) [cytosol] + 0.0012591 Triacylglycerol (18:1(9Z)/18:1(11Z)/18:4(5Z,9Z,12Z,15Z)) [cytosol] + 0.00128838 Triacylglycerol (18:1(9Z)/18:1(9Z)/16:0) [cytosol] + 0.00124766 Triacylglycerol (18:1(9Z)/18:1(9Z)/18:0) [cytosol] + 0.00125051 Triacylglycerol (18:1(9Z)/18:1(9Z)/18:1(11Z)) [cytosol] + 0.00125051 Triacylglycerol (18:1(9Z)/18:1(9Z)/18:1(9Z)) [cytosol] + 0.00125622 Triacylglycerol (18:1(9Z)/18:1(9Z)/18:3(5Z,9Z,12Z)) [cytosol] + 0.0012591 Triacylglycerol (18:1(9Z)/18:1(9Z)/18:4(5Z,9Z,12Z,15Z)) [cytosol] + 0.0345243 L-Threonine [cytosol] + 0.00159155 L-Tryptophan [cytosol] + 0.00159155 L-Tyrosine [cytosol] + 0.0586156 UTP [cytosol] + 0.064274 L-Valine [cytosol] + 2.76795e-06 Violaxanthin [thylakoid Lumen] + 2.37253e-06 Zeaxanthin [thylakoid Lumen] → 29.89 ADP [cytosol] + 29.89 H+ [cytosol] + 29.89 Phosphate [cytosol] | several | - | - | -

Subsystem: Biomass